RHEA:16753: Mg-13(1)-oxoprotoporphyrin 13-monomethyl ester + NADPH + O2 = 3,8-divinyl protochlorophyllide a + NADP(+) + 2 H2O

Participants:
- Mg-13(1)-oxoprotoporphyrin 13-monomethyl ester [magnesium 131-oxoprotoporphyrin 13-monomethyl ester(1−)]: CHEBI:60490; formula C35H31MgN4O5, charge -1; SMILES C=CC1=C(C)C2=[N+]3C1=Cc1c(C)c(C(=O)CC(=O)OC)c4n1[Mg-2]31n3c(c(C)c(C=C)c3=C2)=CC2=[N+]1C(=C4)C(CCC(=O)[O-])=C2C
- NADPH [NADPH(4−)]: CHEBI:57783; formula C21H26N7O17P3, charge -4; SMILES NC(=O)C1=CN([C@@H]2O[C@H](COP(=O)([O-])OP(=O)([O-])OC[C@H]3O[C@@H](n4cnc5c(N)ncnc54)[C@H](OP(=O)([O-])[O-])[C@@H]3O)[C@@H](O)[C@H]2O)C=CC1
- O2 [dioxygen]: CHEBI:15379; formula O2, charge 0; SMILES O=O
- 3,8-divinyl protochlorophyllide a [2,4-divinyl protochlorophyllide a(2−)]: CHEBI:58632; formula C35H28MgN4O5, charge -2; SMILES C=CC1=C(C)C2=[N+]3C1=Cc1c(C)c4c5n1[Mg-2]31n3c(c(C)c(C=C)c3=C2)=CC2=[N+]1C(=C5[C-](C(=O)OC)C4=O)C(CCC(=O)[O-])=C2C
- NADP(+) [NADP(3−)]: CHEBI:58349; formula C21H25N7O17P3, charge -3; SMILES NC(=O)c1ccc[n+]([C@@H]2O[C@H](COP(=O)([O-])OP(=O)([O-])OC[C@H]3O[C@@H](n4cnc5c(N)ncnc54)[C@H](OP(=O)([O-])[O-])[C@@H]3O)[C@@H](O)[C@H]2O)c1
- 2 x H2O [water]: CHEBI:15377; formula H2O, charge 0; SMILES O
Reaction SMILES (left to right): C=CC1=C(C)/C2=C/C3=[N+]4C(=CC5=C(C(=O)CC(=O)OC)C(C)=C6/C=C7/C(C=C)=C(C)C8=[N+]7[Mg-2]4(N56)N2/C1=C\8)C(CCC(=O)[O-])=C3C.NC(=O)C1=CN([C@@H]2O[C@H](COP(=O)([O-])OP(=O)([O-])OC[C@H]3O[C@@H](N4C=NC5=C4N=CN=C5N)[C@H](OP(=O)([O-])[O-])[C@@H]3O)[C@@H](O)[C@H]2O)C=CC1.O=O>>C=CC1=C(C)/C2=C/C3=[N+]4C(=C5C6=C(C(=O)[C-]5C(=O)OC)/C(C)=C5/C=C7/C(C=C)=C(C)C8=[N+]7[Mg-2]4(N65)N2/C1=C\8)C(CCC(=O)[O-])=C3C.NC(=O)C1=CC=C[N+]([C@@H]2O[C@H](COP(=O)([O-])OP(=O)([O-])OC[C@H]3O[C@@H](N4C=NC5=C4N=CN=C5N)[C@H](OP(=O)([O-])[O-])[C@@H]3O)[C@@H](O)[C@H]2O)=C1.[H]O[H].[H]O[H]
Status: approved, chemically balanced.
Cross-references: MetaCyc RXN-5284; KEGG R06267
Comment: RHEA:16753 part of RHEA:33235.

Literature: PMID:12226378
